Organism: Pseudomonas aeruginosa PAO1
Location: Cytoplasmic
General function: metabolic process
Specific function: oxidoreductase activity

Reactions:
PAMDB110539 => PAMDB110541

Gene Ontology:
Function: oxidoreductase activity
Process: metabolic process

Protein: probable short-chain dehydrogenase (PA0182); also called yjgI